Transcription factor: trx (trithorax) (part 2 of 2)
Species: Drosophila melanogaster
Database: DroID transcription factor to gene interactions

Targets from modENCODE-24-JAN-11, continued:
eIF2Bbeta, eIF2Bdelta, eIF2Bepsilon, eIF2beta, eIF2Bgamma, eIF2D, eIF3a, eIF3b, eIF3c, eIF3d1, eIF3e, eIF3f1, eIF3h, eIF3i, eIF3j, eIF3k, eIF3l, eIF3m, eIF4A, eIF4E1, eIF4E6, eIF4E7, eIF4EHP, eIF4G1, eIF4G2,
eIF4H1, eIF5, eIF5B, eIF6, Eip63E, Eip74EF, Eip75B, Ekar, elav, elB, Elba2, elg1, elm, EloA, EloB, EloC, Elp1, Elp2, Elp3, Elp4, Elp5, Elp6, Elys, ema, emb,
emc, EMC1, EMC10, EMC2A, EMC3, EMC4, EMC5, EMC6, EMC7, EMC8-9, emei, EMRE, ems, en, ena, enc, EndoA, EndoB, EndoG, EndoGI, endos, EndoU, ENGase, Eno, Enoph,
ens, Ent1, Ent2, Eo, Eogt, Epg5, Ephrin, Epp, Eps-15, epsilonCOP, Ercc1, eRF1, eRF3, ergic53, Ero1L, ERp44, ERp60, ERR, Es2, esc, escl, esn, Esyt2, etaTry, Etfb,
Etl1, Ets21C, Ets97D, eve, Evi5, ewg, ex, exd, Exd2, exex, Exn, Exo70, Exo84, exu, ey, f, fab1, fabp, Fadd, faf, Faf2, Fak, fal, FAM21, Fam92,
fan, Fancd2, Fancl, Fancm, fand, Fas2, Fas3, FASN1, Fatp1, Fatp3, fax, FBgn0000054, FBgn0000409, FBgn0000556, FBgn0001974, FBgn0001981, FBgn0002607, FBgn0003328, FBgn0003732, FBgn0003887, FBgn0004009, FBgn0004364, FBgn0005630, FBgn0010575, FBgn0010812,
FBgn0011241, FBgn0011571, FBgn0013984, FBgn0014002, FBgn0015324, FBgn0015393, FBgn0016700, FBgn0019643, FBgn0019886, FBgn0019947, FBgn0019948, FBgn0021818, FBgn0022246, FBgn0022772, FBgn0024332, FBgn0024977, FBgn0025286, FBgn0025683, FBgn0025806, FBgn0026370, FBgn0026753, FBgn0027885, FBgn0028336, FBgn0028665, FBgn0028974,
FBgn0029082, FBgn0029173, FBgn0029899, FBgn0030170, FBgn0031308, FBgn0031464, FBgn0031781, FBgn0031821, FBgn0031842, FBgn0031912, FBgn0032340, FBgn0032361, FBgn0032679, FBgn0032906, FBgn0032915, FBgn0033059, FBgn0033075, FBgn0033342, FBgn0033356, FBgn0033465, FBgn0033466, FBgn0034967, FBgn0035002, FBgn0035195, FBgn0035411,
FBgn0035416, FBgn0035707, FBgn0035987, FBgn0036125, FBgn0036169, FBgn0036546, FBgn0036615, FBgn0036660, FBgn0036998, FBgn0036999, FBgn0037010, FBgn0037636, FBgn0037744, FBgn0038035, FBgn0038052, FBgn0038220, FBgn0038341, FBgn0038421, FBgn0038639, FBgn0039177, FBgn0039450, FBgn0039939, FBgn0040237, FBgn0040813, FBgn0041161,
FBgn0041203, FBgn0050007, FBgn0050118, FBgn0050456, FBgn0050497, FBgn0051713, FBgn0052226, FBgn0052500, FBgn0053123, FBgn0053139, FBgn0053199, FBgn0086899, FBgn0086901, FBgn0259234, FBgn0259247, FBgn0259700, FBgn0259704, FBgn0259705, FBgn0259917, FBgn0259979, FBgn0260388, FBgn0260441, FBgn0260460, FBgn0261014, FBgn0261241,
FBgn0261353, FBgn0261381, FBgn0261548, FBgn0261593, FBgn0261606, FBgn0261613, FBgn0261882, FBgn0262511, FBgn0262735, FBgn0262742, FBgn0263131, FBgn0265434, FBgn0266375, FBgn0267727, FBgn0267911, FBgn0267912, fbl, Fbl6, fbp, Fbw5, Fbxl4, FBXO11, Fbxo42, Fcp1, Fcp3C,
fd102C, fd96Cb, Fdh, fdl, Fdx1, Fdx2, FeCH, Fem-1, Fen1, fend, feo, FER, Fer1, Fer1HCH, Fer2LCH, Fer3, Fgop2, fh, Fhos, Fib, Fibp, Fic, fidipidine, fig, FIG4,
Fim, FipoQ, Fis1, Fit1, Fitm, fj, Fkbp12, Fkbp14, Fkbp39, Fkbp59, fkh, fl(2)d, Flad1, FLASH, flfl, fliI, fln, Flo1, Flo2, flr, flw, Fmr1, fmt, fng, Fnta,
Fntb, fog, foi, fok, for, form3, FoxK, FoxL1, foxo, FoxP, Fpgs1, Fpps, fra, fray, frc, FRG1, frj, Frl, frtz, fru, fry, fs(1)h, fs(1)M3, fs(1)N, fs(1)Yb,
Fs(2)Ket, fs(2)ltoPP43, fsd, Fsn, fu, FucT6, FucTB, Fur1, Fur2, fwd, fwe, fws, fy, fz, fz2, fz3, fz4, fzr, fzy, g, G9a, Gabat, GABPI, Gale, galectin,
Galk, galla-1, galla-2, Galphai, Galphao, Galphaq, Galphas, gammaCOP, gammaSnap1, gammaSnap2, gammaTub23C, gammaTub37C, GAPcenA, Gapdh1, Gapdh2, GAPsec, Gapvd1, Gart, garz, Gas41, GatA, GATAd, GatB, GatC, gb,
gbb, Gbeta13F, Gbeta5, Gbeta76C, Gbs-70E, GC, GC1, GCC185, GCC88, gce, GckIII, gcl, Gclc, Gclm, Gcn5, Gcna, GCS1, GCS2alpha, GCS2beta, gd, Gdap1, Gdap2, Gdi, gdl, gdl-ORF39,
GEFmeso, gek, Gel, gem, Gem2, Gem3, geminin, Gen, Gfat2, gfzf, Gga, Ggamma1, Ggamma30A, Ggt-1, ghi, gig, GIIIspla2, GILT1, GILT2, Gint3, Gip, gish, Git, Gk1, Gk2,
gkt, GLaz, GlcAT-I, GlcAT-P, GlcT, Gle1, glec, Glg1, GlnRS, glo, glob1, Glos, GLS, glu, GluProRS, Glut4EF, Glyat, Glyp, GlyRS, Glys, GM130, Gmap, Gmd, Gmer, GMF,
Gmppa, Gmppb, GNBP3, Gnf1, Gnptab, gnu, gny, goe, gol, Golgin104, Golgin245, Golgin84, Golgin97, Gorab, Gos28, Got1, Got2, Gp150, Gp210, Gp93, Gpat4, Gpdh1, GPHR, Gpo1, gpp,
Gprk1, Gprk2, Gr61a, Gr63a, Gr97a, Graf, GramD1B, Grasp65, grau, Grip128, Grip71, Grip75, Grip84, Grip91, grk, grn, gro, grp, Grp170, grsm, Grx1, Grx3, Grx5, Gs1, Gs1l,
Gs2, gsb, Gsc, Gss1, Gss2, GstD1, GstD11, GstD9, GstE12, GstE13, GstE14, GstE6, GstE7, GstE8, GstE9, GstO1, GstO2, GstO3, GstS1, GstT1, GstT2, GstT3, GstT4, Gtpx, gudu,
Gug, gukh, gus, gw, gwl, GXIVsPLA2, Gyc76C, Gycalpha99B, Gycbeta100B, Gyf, gzl, H, H15, Hacd1, Hacd2, Hacl, Hakai, ham, hang, Hao, Hap40, Hat1, hay, hbn, HBS1,
Hcf, Hcs, hd, HDAC1, HDAC3, HDAC4, HDAC6, hdm, HEATR2, hebe, Hecw, heix, Hel25E, Hem, HemK1, HemK2, Hen1, hep, heph, her, HERC2, Herc4, Herp, Hers, Hex-A,
Hexim, Hexo2, Hez, hfp, hfw, Hgsnat, Hibch, Hil, Hinfp, HINT1, HIP, HIP-R, Hip1, Hip14, HipHop, Hipk, HIPP1, Hira, His2Av, His3.3A, His3.3B, His4r, HisCl1, HisRS, HisT,
hiw, Hk, Hmbs, Hmg-2, Hmgcl, Hmgcr, HmgD, Hmgs, HmgZ, Hmr, Hmt-1, Hmt4-20, Hmu, Hnf4, hng1, hng2, HnRNP-K, Ho, hob, holn1, homer, hook, hop, Hou, how,
HP1b, HP1c, HP4, HP5, Hpf1, Hph, hpo, hppy, Hpr1, hpRNA:CR32207, HPS1, HPS4, Hr39, Hr78, Hr83, Hr96, Hrb27C, Hrb87F, Hrb98DE, Hrd3, hrg, hrm, hry, Hs2st, Hs3st-B,
Hs6st, Hsc20, Hsc70-3, Hsc70-4, Hsc70-5, Hsdl2, Hsepi, Hsf, Hsl, Hsp110, Hsp22, Hsp27, Hsp60A, Hsp67Bc, Hsp68, Hsp70Aa, Hsp70Ab, Hsp83, HSPC300, hth, htk, HtrA2, hts, htt, Hus1-like,
HUWE1, Hyccin, hyd, Hydr1, Hydr2, Hyls1, hyx, hzg, IA-2, Ibf1, Ibf2, ICA69, Ice1, Ice2, icln, Icmt, ics, ida, idc, Ide, Idgf2, Idgf3, Idgf6, Idh, Idh3a,
Idh3b, Idh3g, Idi, Ids, if, ifc, Ifrd1, IFT20, IFT43, IFT52, IFT57, ihog, IKKbeta, IKKepsilon, IleRS, Ilk, Ilp6, IM18, imd, Iml1, ImpE3, inaE, inc, Incenp, indra,
Indy, Ing3, Ing5, Ino80, Inos, INPP5E, insc, insv, IntS1, IntS10, IntS11, IntS12, IntS14, IntS2, IntS3, IntS4, IntS6, IntS8, IntS9, inv, Invadolysin, Inx2, Inx3, Inx5, Ip259,
IP3K1, Ip6k, IPIP, Ipk1, Ipk2, iPLA2-VIA, Ipp, Ir31a, Ir54a, Ir60b, Ir60e, Ir76a, Irbp, Irbp18, Irc, Ire1, Irk3, Irp-1A, Iru, IscU, Isha, Ist1, Iswi, ItgaPS5, Itgbn,
ITP, Itpr, ix, jagn, janA, janB, jar, Jarid2, Jasper, jb, jdp, jet, Jhbp4, JhI-21, jigr1, JIL-1, jing, JMJD5, JMJD6, JMJD7, Jon25Bi, Jon65Ai, Jon74E, Josd, Jra,
jtb, JTBR, jub, jumu, Jupiter, jus, jvl, Jwa, Kal1, Kap-alpha1, Kap-alpha3, Kap3, kappaB-Ras, kappaTry, Karl, Karybeta3, kat-60L1, Kat60, kat80, kay, Kaz, kcc, Kcmf1, KdelR, Kdm2,
Kdm3, Kdm4B, Kdm5, kdn, Kdsr, Keap1, Kebab, kek4, kek5, kel, ken, kermit, key, Khc, Khc-73, kibra, Kif3C, kin17, kipf, kis, klar, Klc, KLHL18, Klp10A, Klp31E,
Klp3A, Klp61F, Klp67A, Klp68D, Klp98A, klu, Kmn1, kmr, kn, knrl, ko, koi, Kots, Kpc1, Kpc2, Kr-h1, Kr-h2, kra, kraken, kri, Krn, KrT95D, krz, ksh, ksr,
kst, kto, Ku80, kud, kuk, kune, kuz, Kyat, l(1)10Bb, l(1)G0004, l(1)G0020, l(1)G0196, l(1)G0289, l(1)G0320, l(2)05714, l(2)09851, l(2)34Fd, l(2)37Bb, l(2)dtl, l(2)gd1, l(2)gl, l(2)k01209, l(2)k05819, l(2)k09022, l(2)k09913,
l(2)k10201, l(2)k14505, l(2)SH0834, l(3)04053, l(3)05822, l(3)07882, l(3)72Dn, l(3)72Dp, l(3)73Ah, l(3)76BDm, l(3)87Df, l(3)L1231, l(3)mbt, l(3)neo38, l(3)neo43, l(3)psg2, L2HGDH, La, lab, Lac, lace, Lam, lama, LamC, Lamp1,
Lamtor1, Lamtor2, Lamtor3, Lamtor4, LanA, LanB1, LanB2, lap, Lap1, lark, larp, Larp4B, Larp7, Las, Lasp, lawc, lbe, lbk, lbl, LBR, Lcp9, Ldaf1, ldbr, Ldh, lds,
Leash, lectin-22C, lectin-24Db, lectin-33A, Lectin-galC1, Lerp, LeuRS-m, levy, lft, lgs, Lhr, lic, lig, lili, lilli, Lim1, lin, lin-28, lin-52, Lint-1, Lint-O, Lip4, Liprin-alpha, Liprin-beta, Lipt2,
Lis-1, Lk, Lk6, Lkb1, LManII, Lmpt, lncRNA:CR13130, lncRNA:CR30055, lncRNA:CR32027, lncRNA:CR32368, lncRNA:CR32582, lncRNA:CR34044, lncRNA:CR42862, lncRNA:CR46499, Lnk, Lnpk, loco, loj, lok, lolal, Lon, loqs, lost, LPCAT, Lpin,
Lpt, lqf, lqfR, Lrch, Lrpprc2, Lrr47, Lrrk, Lsd-1, Lsd-2, LSm-4, LSm1, Lsm10, Lsm12a, LSm3, LSm7, lsn, Lsp2, lt, Ltn1, LTV1, lute, lva, lwr, LysB, LysRS,
LysS, lz, Lztr1, m-cup, M1BP, M6, mab-21, mAChR-A, mAcon1, Mad, Mad1, mad2, Madm, mael, maf-S, MAGE, Magi, mago, MagR, magu, mahe, mahj, mal, mam, MAN1,
Manf, Map205, Map60, MAPk-Ak2, Mapmodulin, Marcal1, Marf, mars, mask, Mat1, Mat89Ba, mats, Mau2, mav, Max, mbc, MBD-like, MBD-R2, mbf1, mbl, mbm, Mbs, mbt, Mcad, Mccc1,
Mcm10, Mcm2, Mcm5, Mcm6, Mcm7, Mco4, MCPH1, Mcr, Mct1, MCTS1, MCU, Mdh1, Mdh2, mdlc, mdu, mdy, me31B, Med, MED1, MED10, MED11, MED14, MED15, MED16, MED17,
MED18, MED19, MED20, MED22, MED23, MED24, MED25, MED26, MED27, MED28, MED30, MED31, MED4, MED6, MED7, MED8, MED9, Mef2, mEFTs, mEFTu1, Megf8, mei-217, mei-218, mei-38, mei-41,
mei-9, mei-P22, mei-P26, mei-S332, mei-W68, Meics, meigo, Mekk1, melt, Membrin, Men, Men-b, MEP-1, Mer, Mes2, Mesh1, MESK2, MESK4, meso18E, MESR4, MESR6, MetRS, Mettl14, Mettl2, Mettl3,
Mettl4, Mettl5, mew, mfas, Mfe2, mfrn, MFS10, MFS14, MFS15, MFS16, MFS18, MFS3, Mgat1, Mgat2, Mgat3, Mgat4a, mge, mgl, mGluR, mgr, Mgtor, mh, Mhcl, mi, Mi-2,
mia, mib1, mib2, Mic26-27, Mical, MICAL-like, MICU1, MICU3, mid, mIF2, mIF3, Miga, mim, Mink, mino, mio, mip120, mip130, mip40, Mipp1, Mipp2, Miro, mirr, Mis12, Mitf,
Mitofilin, mkg-p, Mkk4, Mkp, MKP-4, Mkp3, Mkrn1, Mks1, Mlc-c, mld, mldr, mle, Mlf, Mlh1, mlt, MME1, Mmp2, Mms19, mms4, mmy, Mnat9, mnb, mnd, MnM, Mnn1,
Mnr, Mnt, Mo25, Mob2, Mob3, Mob4, Moca-cyp, Mocs2B, mod, mod(mdg4), Moe, moi, Mon1, Mondo, mor, mora, morgue, Mov10, Mp, MP1, Mpc1, Mpcp2, Mpp6, Mppe, Mps1,
Mpv17, mr, mre11, mRF1, MRG15, MrgBP, Mrgn1, mri, mrj, Mrm2, mrn, mRNA-cap, MRP, Mrp4, mRpL1, mRpL10, mRpL11, mRpL12, mRpL13, mRpL14, mRpL15, mRpL16, mRpL17, mRpL18, mRpL19,
mRpL2, mRpL20, mRpL21, mRpL22, mRpL23, mRpL24, mRpL27, mRpL28, mRpL3, mRpL32, mRpL33, mRpL34, mRpL35, mRpL36, mRpL37, mRpL38, mRpL39, mRpL4, mRpL41, mRpL42, mRpL43, mRpL44, mRpL45, mRpL46, mRpL47,
mRpL48, mRpL49, mRpL50, mRpL51, mRpL52, mRpL53, mRpL54, mRpL55, mRpL9, mRpS10, mRpS11, mRpS14, mRpS16, mRpS17, mRpS18A, mRpS18B, mRpS18C, mRpS2, mRpS21, mRpS22, mRpS23, mRpS24, mRpS25, mRpS26, mRpS29,
mRpS30, mRpS31, mRpS33, mRpS35, mRpS6, mRpS7, mRpS9, mRRF2, mrt, Mrtf, mrva, ms(3)K81, msb1l, MSBP, msd1, msd5, Msh6, msi, msk, msl-1, msl-2, msl-3, msn, Msp300, msps,
MsrA, mst, Mst36Fa, Mst85C, Mt2, MTA1-like, Mtap, Mtch, mtd, mtDNA-helicase, mTerf3, mTerf5, MTF-1, mtgo, mth, Mthfs, mthl1, mthl14, mthl15, mthl2, mthl5, mthl7, mthl8, Mtl, mtm,
Mtmr6, MtnA, mTor, Mtp, Mtpalpha, MTPAP, Mtpbeta, Mtr3, Mtr4, mtrm, mts, mtsh, mtSSB, mTTF, mtTFB2, mu2, mub, mud, Mul1, Mulk, mura, mus101, mus201, mus301, mus304,
mus312, mus81, muskelin, mute, Muted, Mvb12, Mvd, Mvk, Mvl, mwh, mxc, mxt, Myb, Mybbp1A, Myc, myd, Myd88, myo, Myo31DF, Myo61F, Myo95E, MYPT-75D, mys, Mys45A, Myt1,
N, Naa15-16, Naa20A, Naa30A, Naa35, Naa40, Naa80, Naam, Nab2, nac, Nacalpha, nAChRalpha6, nAChRbeta3, Nadk1a, Nadk1b, Nadk2, Nadsyn, Nagk, Naglu, nahoda, Nak, nan, nanos, NANS, Nap1,
Naprt, Nasp, NAT1, Naus, Naxd, Naxe, Nbr, nbs, NC2alpha, NC2beta, Nca, Ncc69, ncd, Nckx30C, nclb, ncm, Ncoa6, Nct, ND-13B, ND-15, ND-18, ND-19, ND-20, ND-23, ND-24,
ND-30, ND-42, ND-49, ND-51, ND-75, ND-ACP, ND-ASHI, ND-B12, ND-B14, ND-B14.5A, ND-B14.5B, ND-B14.7, ND-B15, ND-B16.6, ND-B17, ND-B17.2, ND-B18, ND-B22, ND-B8, ND-MNLL, ND-MWFE, ND-PDSW, ND-SGDH, Ndc1, Ndc80,
Ndf, Ndfip, NdufV3, neb, Neb-cGP, nebu, Nedd4, Nedd8, nej, Nek2, Nelf-A, NELF-B, Nelf-E, Nemp, nemy, nenya, Neos, Nep1, Nep7, Nepl19, Nepl20, Nepl3, Nepl8, nero, nes,
nesd, NetB, neur, Nf-YA, Nf-YB, Nf-YC, Nf1, NFAT, Nfs1, Nhe1, Nhe2, Nhe3, NHP2, NijA, NijB, Nin, ninaG, NiPp1, Nipped-A, Nipped-B, Nipsnap, NitFhit, nito, NK7.1, NKAIN,
nkd, Nle, Nlp, nmd, Nmd3, Nmda1, Nmdmc, nmdyn-D6, Nmnat, nmo, Nmt, Nnf1a, Nnf1b, Nnk, Nnp-1, NO66, Noa36, noc, Noc1, Noc2, Noc3, nocte, nod, noi, nolo,
nom, Non1, Non2, Non3, nonA, nonA-l, nonC, Nop10, Nop17l, nop5, Nop56, Nop60B, nopo, Nopp140, nord, norpA, not, Not1, Not10, Not11, Not3, NP15.6, Npc1a, Npc2a, Npc2b,
Npc2e, Nph, Npl4, Nprl2, Nprl3, Nrd1, Nrg, Nrk, nrv1, nrv2, Nrx-IV, Ns1, Ns2, Ns3, Ns4, NSD, Nse1, Nse4, Nsf2, nsl1, nSMase, nst, Nsun2, Nt5a, Nt5b,
Nt5c, Ntan1, ntc, Ntf-2, Ntf-2r, Nthl1, Ntmt, NTPase, NtR, Nuak, nub, Nubp1, Nubp2, Nubpl, NUCB1, nudC, nudE, nuf, Nuf2, Nufip, Nulp1, numb, Nup107, Nup133, Nup153,
Nup154, Nup160, Nup188, Nup205, Nup214, Nup35, Nup358, Nup37, Nup43, Nup44A, Nup50, Nup54, Nup58, Nup62, Nup75, Nup93-1, Nup93-2, Nup98-96, Nurf-38, nxf2, Nxf3, nxf4, Nxt1, O-fut1, O-fut2,
oaf, Oat, Oatp30B, Oatp74D, obe, Obp18a, Obp28a, Obp47b, Obp93a, Obp99b, obst-A, oc, ocm, ocn, Ocrl, Oda, odd, Odj, OdsH, Oga, Ogdh, Ogg1, ogre, ohgt, okr,
olf413, omd, ome, opa, Opbp, opm, Optix, or, Or2a, Or46a, Orai, orb, Orc2, Orc3, Orc5, Orc6, Orcokinin, Orct, Orct2, orion, ORMDL, Orp8, Os-C, osa, Oscillin,
OSCP1, Oseg1, osi, Osi2, Osi8, osp, Ost48, OstDelta, Ostgamma, Ote, otk, otp, out, ova, ox, OXA1L, Oxp, oxt, oys, p, p115, p120ctn, p23, p24-1, p24-2,
P32, p38a, p38b, p38c, p47, p53, P58IPK, P5CDh1, P5cr, P5cr-2, pAbp, Pabp2, pad, Paf-AHalpha, pain, Paip1, Paip2, Pak, Pak3, pall, pan, PAN2, PAN3, Panx, papi,
PAPLA1, Papss, Papst2, par-1, par-6, Parg, Paris, park, parvin, pasha, pasi2, Pask, Past1, Pat1, path, Patj, Patr-1, Patronin, Patsas, pav, Pax, pb, pbl, Pbp45, Pbp49,
Pbp95, Pc, PCB, Pcd, Pcf11, pch2, PCID2, Pcif1, pck, Pcl, pcm, PCNA, PCNA2, pcs, Pcyt1, PDCD-5, Pdcd4, Pde11, pdgy, Pdha, Pdhb, Pdk, Pdk1, Pdp, Pdp1,
Pdrg1, pds5, Pdss2, Pdxk, PDZ-GEF, pea, Pect, Pef, peg, PEK, pelo, pen-2, peng, Pep, Pepck1, Pepck2, Peritrophin-A, pes, Pex1, Pex10, Pex11ab, Pex11c, Pex12, Pex13, Pex14,
Pex16, Pex19, Pex2, Pex3, Pex5, Pex6, Pez, Pfas, Pfdn1, Pfdn2, Pfdn4, Pfdn5, Pfdn6, Pfk, Pfrx, Pgam5, Pgant1, Pgant3, Pgant35A, Pgant4, Pgant5, Pgant6, Pgant7, PGAP1, PGAP2,
PGAP3, PGAP5, Pgd, Pgi, Pgk, Pgls, Pglym78, Pgm1, Pgm2a, PGRP-LA, PGRP-LC, PGRP-LD, PGRP-LE, PGRP-LF, PGRP-SA, PGS1, ph-d, ph-p, PH4alphaEFB, Phae1, Phax, Phb1, Phb2, PheRS-m, Phf5a,
Phf7, PhKgamma, pho, phol, phr, phr6-4, Phs, phtf, phu, phyl, PI31, Pi3K21B, Pi3K59F, Pi3K68D, Pi3K92E, Pi4KIIalpha, Pi4KIIIalpha, pic, PICK1, pico, Picot, pie, Piezo, Pif1, PIG-A,
PIG-B, PIG-C, PIG-F, PIG-G, PIG-H, PIG-K, PIG-L, PIG-M, PIG-N, PIG-O, PIG-P, PIG-Q, PIG-T, PIG-U, PIG-Wa, PIG-Wb, PIG-X, pigeon, pigs, Pih1D1, pim, Pink1, Pino, pins, pinta,
PIP4K, pira, Pis, Pisd, pit, pita, Pits, Pitslre, piwi, pix, pk, Pka-C1, Pka-C3, Pka-R1, Pka-R2, pkaap, Pkc98E, Pkn, Plap, Plc21C, PLCXD, Pld3, Pldn, Plekhm1, PlexA,
PlexB, Pli, pll, Plod, Plp, plu, Plzf, PMCA, Pmi, Pmm2, PMP34, Pms2, Pmvk, pn, Pngl, PNKP, Pnn, PNPase, pnr, pns, pnt, pnut, PNUTS, Poc1, pod1,
poe, Pof, PolA1, PolA2, PolD1, PolD3, POLDIP2, PolE1, PolE2, PolE4, PolG1, PolG2, PolH, PolI, polo, PolQ, Polr1A, Polr1B, Polr1C, Polr1D, Polr1E, Polr1F, Polr1H, Polr2A, Polr2B,
Polr2C, Polr2E, Polr2F, Polr2G, Polr2H, Polr2I, Polr2J, Polr2K, Polr2L, Polr2M, Polr3A, Polr3B, Polr3C, Polr3D, Polr3E, Polr3F, Polr3G, Polr3H, Polr3I, Polr3K, PolrMT, polybromo, PolZ1, PolZ2, pon,
pont, Pop1, Pop2, Pop4, Pop5, por, porin, POSH, pot, Poxm, Poxn, Pp1-87B, Pp1alpha-96A, Pp2A-29B, Pp2B-14D, Pp2C1, Pp4-19C, Ppa, ppan, Ppat-Dpck, Ppcdc, Ppcs, PpD3, Pph13, ppk29,
ppk5, ppl, Ppn, PPO3, Ppox, PPP1R15, PPP4R2r, pps, Ppt1, Ppt2, PpV, PQBP1, pr, Prat, PrBP, prd1, prel, Prim1, Prim2, primo-1, Prip, PRL-1, Proc-R, prod, prom,
promL, ProRS-m, Prosalpha1, Prosalpha1R, Prosalpha2, Prosalpha3, Prosalpha4, Prosalpha5, Prosalpha6, Prosalpha7, Prosap, Prosbeta1, Prosbeta2, Prosbeta2R2, Prosbeta3, Prosbeta4, Prosbeta5, Prosbeta6, Prp16, Prp18, Prp19, Prp3, Prp31, Prp38, Prp39,
Prp40, Prp4k, Prp5, Prp6, Prp8, Prps, Prtl99C, prtp, Prx2, Prx3, Prx4, Prx5, Prx6a, Prx6b, ps, Psa, Psc, Psf1, Psf2, Psf3, PsGEF, Psi, psidin, PSMG1, psq,
pst, Pstk, ptc, Pten, pths, Ptip, PTP-ER, Ptp10D, Ptp4E, Ptp61F, Ptp69D, Ptp99A, Ptpa, Ptpmeg, Ptpmeg2, PTPMT1, Ptth, Ptx1, puc, puf, pug, pum, puml, Pur-alpha, Pus1,
Pus10, Pus7, put, Pvf1, Pvf3, Pvr, px, pxb, Pxn, PXo, Pxt, pyd, pygo, PyK, Pym, Pyroxd1, pyx, pzg, QIL1, qkr54B, qkr58E-1, qkr58E-2, qkr58E-3, qless, qm,
qsm, Qsox1, qtc, Qtzl, r, r-l, r2d2, Rab10, Rab11, Rab14, Rab18, Rab19, Rab2, Rab21, Rab23, Rab26, Rab27, Rab30, Rab35, Rab39, Rab3GAP1, Rab4, Rab40, Rab5, Rab6,
Rab7, Rab8, Rab9, Rabex-5, RabGGTa, RabGGTb, RabX1, RabX6, Rac1, Rac2, Rack1, Rad1, Rad17, Rad23, rad50, Rad51D, Rad60, Rad9, Rae1, Raf, RAF2, RagA-B, RagC-D, Rai1, Rala,
RalGPS, Ran, Ranbp16, Ranbp21, RanBP3, RanBPM, ranshi, Rap1, RapGAP1, raptor, ras, Ras64B, Ras85D, RasGAP1, raskol, rasp, Rassf, RASSF8, Rat1, Ravus, raw, rb, Rb97D, Rbbp5, Rbcn-3B,
Rbf, Rbf2, Rbfox1, Rbm13, Rbp1, Rbp1-like, Rbp9, Rbpn-5, Rbsn-5, Rca1, Rcc1, Rcd-1, Rcd1, Rcd2, Rcd4, Rcd5, rdgA, rdgB, rdgBbeta, rdog, rdx, rec, RecQ4, RecQ5, ReepA,
ReepB, Reepl1, ref(2)P, Ref1, REG, Reg-2, Reg-5, Regnase-1, regucalcin, Rel, Remo, rempA, Reph, repo, Reps, rept, REPTOR, REPTOR-BP, retm, retn, Rev1, RfC38, RfC4, RFeSP, Rfk,
Rfx, rg, Rga, Rgl, rgr, Rh3, Rh4, Rh5, Rhau, Rheb, rhi, rho-4, rho-6, rho-7, Rho1, RhoBTB, RhoGAP16F, RhoGAP18B, RhoGAP54D, RhoGAP5A, RhoGAP68F, RhoGAP71E, RhoGAP92B, RhoGAP93B, RhoGAPp190,
RhoGDI, RhoGEF2, RhoGEF3, RhoGEF4, RhoL, RhoU, Rhp, rib, Ric, RIC-3, ric8a, Rich, rictor, Rif1, rig, Rilpl, Rim2, rin, Rint1, RIOK1, RIOK2, Rip11, Ripalpha, Rlb1, Rlip,
RluA-2, Rm62, Rme-8, RN-tre, RNASEK, RNaseX25, RNaseZ, Rnb, Rnf11, Rnf146, RNF220, rngo, rnh1, rno, Rnp4F, RnpS1, RnrL, RnrS, ro, robl, robls54B, robo1, robo2, Roc1a, Roc2,
rod, Roe1, rogdi, roh, Rok, Rop, roq, rost, row, Rox8, RPA1, Rpe, Rph, Rpi, rpk, RpL10, RpL10Ab, RpL11, RpL12, RpL13, RpL13A, RpL14, RpL17, RpL18, RpL18A,
RpL21, RpL22, RpL23, RpL23A, RpL24, RpL24-like, RpL26, RpL27, RpL28, RpL29, RpL3, RpL30, RpL32, RpL34a, RpL34b, RpL35, RpL35A, RpL36, RpL36A, RpL37-1, RpL37A, RpL38, RpL39, RpL4, RpL40,
RpL41, RpL5, RpL6, RpL7, RpL7-like, RpL7A, RpL8, RpL9, RpLP0, RpLP0-like, RpLP1, RpLP2, Rpn1, Rpn10, Rpn11, Rpn12, Rpn13, Rpn2, Rpn3, Rpn5, Rpn6, Rpn7, Rpn8, Rpn9, Rpp14a,
Rpp14b, Rpp20, Rpp21, Rpp25, rpr, RpS11, RpS13, RpS14a, RpS14b, RpS15, RpS15Aa, RpS15Ab, RpS16, RpS17, RpS18, RpS19a, RpS19b, RpS20, RpS21, RpS23, RpS24, RpS25, RpS26, RpS27, RpS27A,
RpS28a, RpS28b, RpS29, RpS3, RpS30, RpS3A, RpS4, RpS5a, RpS6, RpS7, RpS8, RpS9, Rpt1, Rpt2, Rpt3, Rpt3R, Rpt4, Rpt5, Rpt6R, Rrp1, Rrp4, Rrp40, Rrp42, Rrp45, Rrp47,
Rrp5, Rrp6, Rs1, Rsbp15, Rsf1, Rsph1, rst, rswl, Rtc1, Rtca, RtcB, Rtel1, Rtf1, RtGEF, Rtnl1, Rtnl2, rtv, Rubicon, rudhira, rumi, rump, run, rush, rut, rux,
RYa-R, RYBP, S, S1P, S2P, S6k, S6kII, S6KL, SA1, Saf-B, Saf6, SAK, salm, Sam-S, SamDC, Samuel, san, Sans, santa-maria, Sap-r, Sap130, Sap30, Sap47, Sar1, Sara,
Sarm, Sas-4, Sas-6, Sas10, sau, sav, sax, sba, Sbat, Sbds, Sbf, sbm, sbr, Sc2, SC35, scaf6, SCaMC, Scamp, SCAP, SCAR, scat, SCCRO, SCCRO3, SCCRO4, Sce,
sced, Scgalpha, Scgbeta, Schip1, schlank, Scm, scny, SCOT, Scox, ScpX, Scr, scra, scramb1, scramb2, scrib, Scsalpha1, Scsalpha2, ScsbetaA, ScsbetaG, scu, scyl, sd, Sdc, SdhA, Sdhaf3,
SdhB, SdhC, SdhD, sdk, sds22, sdt, sea, Sec10, Sec13, Sec16, Sec20, Sec22, Sec23, Sec24AB, Sec24CD, Sec3, Sec31, Sec5, Sec6, Sec61alpha, Sec61beta, Sec61gamma, Sec63, Sec71, Sec8,
Secp43, SecS, sei, Seipin, sel, SelG, SelR, SelT, Sem1, Sema1a, Sema1b, Sema2a, senju, Septin1, Septin2, Septin4, Septin5, SERCA, Serinc, SerRS, SerRS-m, sesB, Sesn, Set, Set2,
Set8, Setd3, Setx, SF1, SF2, Sf3a1, Sf3a2, Sf3b1, Sf3b2, Sf3b3, Sf3b5, Sf3b6, sfl, Sfmbt, Sfp24F, Sfxn2, Sgf11, Sgf29, sgg, sgl, sgll, Sgs3, Sgsh, Sgt, Sgt1,
Sh3beta, SH3PX1, shakB, shams, Shark, Shawn, Shc, shep, shf, shg, shi, Shmt, shn, shop, shot, shrb, Shrm, shtd, shu, shv, SiaT, sicily, side-V, side-VII, SIDL,
sigmar, Sik2, Sik3, Sil1, sima, simj, Sin1, Sin3A, sinu, sip1, sip2, sip3, Sirt1, Sirt2, Sirt4, Sirt6, Sirup, siz, Sk2, skd, Ski6, SKIP, Skp2, SkpA, SkpB,
sktl, sky, sl, Slbp, Slc25A46a, Sld5, sle, slgA, Slh, sli, Slik, slim, Slimp, Slip1, SLIRP1, SLIRP2, sll, Slmap, slmb, slmo, sloth1, sloth2, slp1, slp2, slpr,
Slu7, slv, sm, SmB, SMC1, SMC2, SMC3, SMC5, SMC6, SmD1, SmD2, SmD3, SmE, SmF, smg, Smg5, Smg6, smid, Smn, smo, Smox, Smr, Sms, SMSr, Smu1,
Smug, Smurf, Smyd3, Smyd4-1, Smyd4-4, Smyd5, SmydA-3, sn, snama, Snap24, Snap29, Snapin, snf, SNF4Agamma, sni, sno, sNPF, Snr1, Snrk, snRNP-U1-70K, snRNP-U1-C, SNRPG, Snup, Snx1, Snx16,
Snx17, Snx21, Snx27, Snx3, Snx6, snz, so, Sobp, Socs16D, Socs36E, Socs44A, Sod1, Sod2, sofe, sog, sol, Son, sordd1, sordd2, Sos, sotv, Sou, sowah, Sox102F, Sox14,
Sox21b, SoxN, SoYb, SP, Sp1, SP1173, sp3, spag, spartin, spas, Spase12, Spase22-23, Spase25, Spc105R, Spc25, spd-2, spdi, SpdS, Spec2, spel1, spen, Spf30, Spf45, spg, Spg7,
spi, spict, spidey, spin, Spindly, spir, spirit, Sply, Spn, spn-A, spn-B, spn-D, spn-E, spn-F, Spn27A, Spn42Da, Spn42De, Spn55B, Spn77Bb, Spn88Ea, Spn88Eb, SPoCk, spoon, Spp, SppL,
Spps, Spred, spri, sprt, Sps1, Sps2, Spt, Spt-I, Spt20, Spt3, spt4, Spt5, Spt6, Spt7, Sptr, Sptz, Spx, spz, spz6, sqd, sqh, Sqor, squ, sqz, sr,
sra, Sras, Src42A, Src64B, SREBP, Srg3, srl, Srlp, srp, Srp14, Srp19, Srp54, Srp54k, Srp68, Srp72, Srp9, SrpRbeta, Srrm1, Srrm234, srw, Srx, Sry-alpha, Sry-beta, Sry-delta, ss,
Ssadh, Ssb-c31a, Ssdp, Sse, ssh, Ssk, Ssl1, ssp, ssp2, ssp3, ssp6, SsRbeta, Ssrp, sstn, Ssu72, ssx, sta, stac, stai, Stam, Start1, stas, Stat92E, stau, stc,
stck, ste24a, step, stg, sti, stil, Stim, Sting, Stip1, stj, Stlk, stmA, Stoml2, strat, Strn-Mlck, Strump, Stt3A, Stt3B, STUB1, sturkopf, stwl, stx, sty, Su(dx), Su(fu),
Su(H), su(Hw), Su(P), su(r), su(sable), Su(Tpl), Su(var)2-10, Su(var)2-HP2, Su(var)205, Su(var)3-3, Su(var)3-7, su(w[a]), Su(z)12, Su(z)2, sub, subdued, Sugb, Sumo, sun, superdeath, Sur-8, Surf1, Surf4, Surf6, sut1,
sut3, SuUR, Suv3, Svip, svp, svr, sw, swa, SWIP, Swip-1, swm, sws, Sws1, Swt1, Syb, syd, Sym, Syn1, Syn2, Synd, Syngr, Syp, Sys1, Syt14, Syt7,
Syx13, Syx16, Syx17, Syx18, Syx1A, Syx5, Syx6, Syx7, Syx8, T48, Tab2, tacc, Taf1, Taf10, Taf10b, Taf11, Taf12, Taf13, TAF1B, TAF1C-like, Taf2, Taf3, Taf4, Taf5, Taf6,
Taf7, Taf8, Taf9, tai, Tailor, Taldo, tamo, Tango10, Tango11, Tango14, Tango2, Tango4, Tango5, Tango6, Tango9, tank, tant, Tao, Tap42, tapas, Tapdelta, tara, Targ1, Targ2, Targ3,
Tasp1, tau, tay, Taz, Tbc1d15-17, TBC1D16, Tbc1d22, TBC1D23, TBC1D5, TBC1d7, Tbc1d8-9, Tbca, Tbcb, Tbcc, Tbcd, Tbce, Tbp, TBPH, Tcs1, Tcs4, Tcs5, Tctp, Tdg, Tdrd3, tef,
tefu, Teh1, Tehao, tei, tej, temp, Ten-m, Tep2, Tep3, Tep4, Tes, Tet, tex, tey, TFAM, Tfb1, Tfb4, Tfb5, TfIIA-L, TfIIA-S, TfIIB, TfIIEalpha, TfIIEbeta, TfIIFalpha, TfIIS,
Tg, Tgi, tgo, Tgs1, Tgt, TH1, THADA, tHMG1, tHMG2, tho2, thoc5, thoc6, thoc7, Thor, thr, ThrRS, Tif-IA, Tig, Tim10, Tim8, Tim9a, Tim9b, timeout, tin, Tina-1,
tinc, Tip60, Tis11, tko, tkv, Tl, Tm1, TM4SF, TM9SF2, TM9SF3, TM9SF4, Tmem131, Tmem18, Tmem214, TMEM216, Tmem43, Tmem63, Tmep, Tmf, Tmhs, tmod, Tmtc3, Tmtc4, Tmx3, tna,
Tnks, Tnpo, Tnpo-SR, Tob, toc, tok, Toll-7, Tollo, Tom20, Tom40, Tom7, Tom70, Tomosyn, Top1, Top3alpha, Top3beta, topi, Topors, TORIP, Torsin, tos, tou, tow, toy, TP53INP,
Tpc1, Tpi, TppII, Tpr2, Tps1, Tpst, Tpt, tra, tra2, Traf4, Traf6, tral, TRAM, Trap1, Trax, trbd, trbl, trc, Trc8, Tre1, Treh, trem, Tret1-1, Trf, Trf4-1,
trh, trio, Trissin, Trl, Trm1, Trm7-32, Trm7-34, Trmt112, Trmt6, Trmt61, Trp1, Trpgamma, Trpm, TrpRS, trr, Trs20, Trs23, Trs31, Trs33, trsn, trx, Trx2, Trxr1, TrxT, Try29F,
Ts, Tsc1, Tsen15, Tsen2, Tsen34, Tsen54, Tsf2, Tsf3, TSG101, tsh, Tsp26A, Tsp39D, Tsp3A, Tsp42Ea, Tsp42Ed, Tsp42Ee, Tsp42Ef, Tsp42El, Tsp42Eq, Tsp47F, Tsp86D, Tsp96F, Tsp97E, Tspo, tsr,
Tsr1, tst, tsu, Ttc1, Ttc19, Ttc7, tth, Tti1, ttk, TTLL12, TTLL15, TTLL4A, TTLL4B, TTLL5, ttm50, ttv, tty, tub, Tudor-SN, tum, tup, tut, tutl, tw, twe,
tweek, twf, twin, twr, tws, twy, twz, Txl, tyf, TyrRS, TyrRS-m, tzn, U2A, U2af38, U2af50, U3-55K, U4-U6-60K, Uba1, Uba2, Uba3, Uba4, Uba5, Ubc10, Ubc2, Ubc4,
Ubc6, Ubc7, UbcE2H, UbcE2M, Ube3a, Ube4A, Ube4B, Ubi-p5E, Ubi-p63E, ubl, UBL3, Ublcp1, Ubqn, Ubr1, Ubr3, Ubx, Uch, Uch-L5, Uck, Ucp4A, udd, udt, Uev1A, Ufc1, Ufd1,
Ufd4, Ufl1, Ufm1, Ugalt, Uggt, UGP, Ugt302C1, Ugt303B2, Ugt316A1, Ugt35A1, Ugt36A1, UK114, Ulp1, unc, unc-104, Unc-115a, Unc-115b, unc-119, unc-13, unc-4, unc-5, Unc-76, Unc50, uncNacbeta, und,
unk, uno, unpg, upd2, upd3, Upf1, Upf2, Upf3, upSET, Uqcc1, UQCR-14, UQCR-6.4, UQCR-C1, UQCR-C2, UQCR-Q, uri, Urm1, Urod, Uros1, Use1, Usf, ush, usp, Usp1, Usp10,
Usp12-46, Usp14, Usp15-31, Usp16-45, Usp2, Usp20-33, Usp30, Usp39, Usp47, Usp5, Usp7, Usp8, Utx, Uvrag, Uxs, Uxt, uzip, Vago, ValRS, ValRS-m, Vamp7, Vang, vap, Vap33, vari,
Vav, veli, velo, Veneno, ver, vers, vg, Vha100-1, Vha100-2, Vha14-1, Vha16-1, Vha16-5, Vha36-1, Vha55, Vha68-1, Vha68-2, VhaAC39-2, VhaAC45, VhaM9.7-a, VhaM9.7-b, VhaM9.7-c, VhaPPA1-1, VhaSFD, Vhl, viaf,
vib, vig, vig2, vimar, Vinc, vir, vir-1, vis, vito, vlc, Vlet, vls, Vmat, Vml, vnc, Vps11, Vps13, Vps13B, Vps13D, Vps16B, Vps2, Vps20, Vps24, Vps25, Vps26,
Vps28, Vps29, Vps33B, Vps35, Vps36, Vps37B, Vps39, Vps4, Vps45, Vps50, Vps52, Vps53, Vps60, Vps8, vret, vri, Vrp1, vsg, Vsp37A, Vsx2, Vta1, Vti1a, vvl, wac, wal,
wap, wapl, wash, WASp, wat, waw, Wbp2, wcd, wcy, wda, wdb, wde, Wdfy2, wdn, Wdr24, Wdr33, Wdr37, Wdr59, Wdr62, WDR79, Wdr81, Wdr82, Wdr92, wds, wech,
Wee1, wek, wfs1, wge, wgn, Whamy, whd, wit, wkd, wls, wmd, wnd, Wnk, Wnt5, woc, wol, wrd, WRNexo, Wsck, wts, wuho, wun, wun2, wus, X11L,
x16, Xbp1, Xe7, xit, XNP, Xpac, Xpd, Xport-A, XRCC1, Xrcc2, Xrp1, Xxylt, yata, yellow-f, yellow-f2, yellow-h, yem, Yip1d1, yip2, yki, Ykt6, YL-1, YME1L, Yod1, Ype,
Ypel, yps, yrt, Ythdc1, Ythdf, ytr, yuri, z, Z600, Zaf1, ZAP3, Zasp52, Zasp66, ZC3H3, Zcchc7, zetaCOP, zf30C, zfh1, Zfrp8, Zif, Zip102B, Zip48C, Zip88E, Zip89B, Zip99C,
ZIPIC, Zir, Ziz, zld, Zmynd8, Zn72D, ZnT35C, ZnT41F, ZnT49B, ZnT63C, ZnT77C, ZnT86D, zpg, Zpr1, zuc, Zw, Zw10, Zwilch, Zyx
